MNXR172394: protein-arginine deiminase

Reaction: N-Benzoyl-L-citrulline + NH4(+) = N-Benzoyl-arginine + H2O
Not balanced or not checked.
Compounds:
- N-Benzoyl-L-citrulline (MNXM1099877; sabiorkM:30410)
- NH4(+) (MNXM729302; chebi:28938), H4N, charge 1, SMILES [H][N+]([H])([H])[H]
- N-Benzoyl-arginine (MNXM731094; sabiorkM:28846), C13H18N4O3, charge 0, SMILES N=C(N)N(CCCC(N)C(=O)O)C(=O)C1=CC=CC=C1
- H2O (WATER; mnx:WATER), H2O, charge 0, SMILES [H]O[H]
EC numbers: 3.5.3.15 (protein-arginine deiminase)

The same reaction in each source database:
- SABIO-RK 14541: H2O + N-Benzoyl-arginine = NH3 + N-Benzoyl-L-citrulline
